Reaction class: C0-C5a:O0+*+*-*+N1a+N1a:O0-O5a
KEGG reaction class RC02806 (atom-type changes at the reaction centre, the different atoms and the matched atoms)

Substrate-product pairs
- CO2 / Urea

Reactions
- Urea + H2O <=> CO2 + 2 Ammonia (R00131)

Pathways
- Arginine biosynthesis (rn00220)
- Purine metabolism (rn00230)
- Atrazine degradation (rn00791)
- Metabolic pathways (rn01100)
- Microbial metabolism in diverse environments (rn01120)

Orthologs
- urease [EC:3.5.1.5] (K01427)
- urease subunit alpha [EC:3.5.1.5] (K01428)
- urease subunit beta [EC:3.5.1.5] (K01429)
- urease subunit gamma [EC:3.5.1.5] (K01430)
- urease subunit gamma/beta [EC:3.5.1.5] (K14048)
